Schematic drawing showed activated HFSCs contributed to SN development
Activated Hair Follicle Stem Cells and Wnt/β-catenin Signaling Involve in Pathnogenesis of Sebaceous Neoplasms. Weiming Qiu, et al. Int J Med Sci. 2014;11(10):1022-1028. PMC4115241, F5

Schematic drawing showed activated HFSCs contributed to SN development. DMBA combined with TPA treatment disturbed the homeostasis of SGs and induced SN development during which HFSCs were activated and possibly induced to migrate towards SNs. And Wnt10b/β-catenin signaling pathway was activated to promote proliferation and differentiation of HFSCs in SNs.

Candidate Homo sapiens genes, from OCR of the figure and alias matching: CTNNB1, CD34, SOX9
